3-Chloro-L-alanine (cpd01714) in ModelSEED biochemistry

formula C3H6ClNO2, charge 0, mass 123.0; SMILES [NH3+][C@H](CCl)C(=O)[O-]; InChIKey ASBJGPTTYPEMLP-UWTATZPHSA-N

Synonyms: (2S)-2-azaniumyl-3-chloropropanoate; 3-chloro-D-alanine; beta-chloro-D-alanine

KEGG C02635; MetaCyc 3-CHLORO-D-ALANINE; ChEBI 47291

Formed in:
- NH3 + Pyruvate + H+ <=> H2O + 3-Chloro-L-alanine (rxn00760)
- H+ + L-Carbocisteine => Thioglycolate + 3-Chloro-L-alanine (rxn02813, EC 4.5.1.5)
- NH3 + Pyruvate + H+ + Cl- <=> H2O + 3-Chloro-L-alanine (rxn05923, EC 4.5.1.2)
Consumed in:
- Thioglycolate + 3-Chloro-L-alanine <=> H+ + Cl- + L-Carbocisteine (rxn06551, EC 4.5.1.2, 4.5.1.5)
- 3-Chloro-L-alanine <=> H+ + Cl- + Dehydroalanine (rxn44667)